Protein: Nkx2-5 (NK2 homeobox 5)
Species: Mus musculus
Database: PhosphoSitePlus regulatory sites
Protein type: DNA-binding
UniProt: P42582

Modified sites with a known effect (3):
- K51 sumoylation: SCMLAAFkPEAYSGP | process: cell growth, induced; transcription, altered | PMID 21677783
- S163 phosphorylation: FKQQRYLsAPERDQL | domain Homeodomain | process: transcription, altered | PMID 9858576
- K182 acetylation: KLTSTQVkIWFQNRR | domain Homeodomain | function: molecular association, regulation | process: transcription, induced | protein binding: TBX5 (induced); SRF (induced) | note: deacetylation inhibits interactions | PMID 27819261
